Candidate Mus musculus genes, from OCR of the figure and alias matching: Dhtkd1, Sugct, Gcdh

Caption: Pathway of lysine–tryptophan catabolism. Mitochondrial enzymatic defects in tryptophan, lysine, and hydroxylysine degradation pathway found in alpha-ketoadipic aciduria, GA1, and GA3 diseases. KA ketoadipic aciduria, DHTKD1 dehydrogenase E1 and transketolase domain containing 1; []; GCDH glutaryl-CoA dehydrogenase, SUGCT succinate hydroxymethylglutarate CoA-transferase
Paper: Knockout of the non-essential gene SUGCT creates diet-linked, age-related microbiome disbalance with a diabetes-like metabolic syndrome phenotype. Joanna Niska-Blakie, et al. Cell Mol Life Sci. 2020;77(17):3423-3439. PMC7426296, F1
Pathway figure: Pathway of lysine–tryptophan catabolism
